A lipid-related gene of Mus musculus (LIPID MAPS Proteome Database).

Similarity: Belongs to the short-chain dehydrogenases/reductases (SDR) family. {ECO:0000305}.
GO function: oxidoreductase activity (IEA)
Domains: Glucose/ribitol dehydrogenase; NAD(P)-binding domain; Short-chain dehydrogenase/reductase, conserved site; Short-chain dehydrogenase/reductase SDR

Name of this entry: Dhrsx, dehydrogenase/reductase (SDR family) X chromosome (Mus musculus).